A compound

## Properties
  Formula: C8H13NO
  Exact mass: 139.0997
  Mol weight: 139.19

## Reactions
  N-(4-Oxobutylpyrrolinium) ion <=> this compound + H+ (R13140, EC 1.4.3.27)
  sym-Homospermidine + 2 Oxygen + H2O <=> this compound + 2 Hydrogen peroxide + 2 Ammonia (R13141, EC 1.4.3.27)

The compound described above: 1-Formylpyrrolizidine
KEGG compound C22648

## Cross-references
  PubChem: 497620007
